L-methionine biosynthesis via de novo pathway in Streptococcus suis (strain 05ZYH33)

Class: Amino-acid biosynthesis

Sub-pathway: L-methionine from L-homocysteine (MetE route)
Step 1 of 1: 5-methyltetrahydropteroyltriglutamate--homocysteine methyltransferase, gene metE (SSU05_1774), UniProt A4VXA1, EC 2.1.1.14
  5-methyltetrahydropteroyltri-L-glutamate + L-homocysteine = tetrahydropteroyltri-L-glutamate + L-methionine [RHEA:21196]
  Cofactors: Zn(2+)
  Evidence for the pathway: by sequence model
